salicylate glucosides biosynthesis II

Organism: Arabidopsis thaliana
Source: AraCyc 15.0

Reaction steps:
1. salicylate + oxygen + NADH + H+ => gentisate + NAD+ + H2O (EC 1.14.13.172; RXN-10446)
   no enzyme is linked to this step in the database
2. gentisate + UDP-α-D-glucose => 2,5-dihydroxybenzoate 5-O-β-D-glucoside + UDP + H+ (EC 2.4.1; RXN-11705)
   enzyme: 2,5-DHBA UDP-glucosyltransferase, encoded by UGT89B1 (AT1G73880.1); activated by protocatechuate; Km gentisate 50 µM; evidence: experimental, PMID 11641410. Note: The KM for gentisate is 0.05 mM and the kcat/KM is 2.95 mM^-1 s^-1.It forms a 5-O-glucoside in vitro. The specific activity is 6.33 nkat/mg protein [PMID 11641410].  The KM for 4-hydroxybenzoate is 0.25 mM and the kcat/KM is 3.10 mM^-1 s^-1. It forms a 4-O-glucoside in vitro. The specific activity is 14.75 nkat/mg protein [PMID 11641410].  The KM for 2,4-dihydroxybenzoate is 0.07 mM and the kcat/KM is 17.72 mM^-1 s^-1. It forms a 4-O-glucoside in vitro. The specific activity is 7.55 nkat/mg protein [PMID 11641410].  The KM for protocatechuate is.25 mM and the kcat/KM is 9.11 mM^-1 s^-1 [PMID 11641410]. It forms a 4-O-glucoside in vitro.
   enzyme: UDP-glycosyltransferase, encoded by AT5G03490.1; evidence: computational
   enzyme: transferase, transferring glycosyl groups, encoded by AT1G51210.1; evidence: computational
   enzyme: 2,5-DHBA UDP-glucosyltransferase, encoded by UGT71B1 (AT3G21750.1); Km gentisate 120 µM; evidence: experimental, PMID 11641410. Note: The KM for gentisate is 0.12 mM and the kcat/KM is 1.91 mM^-1 s^-1.It forms a 5-O-glucoside in vitro. The specific activity is 36.54 nkat/mg protein [PMID 11641410].  The KM for 4-hydroxybenzoate is 0.29 mM and the kcat/KM is 0.57 mM^-1 s^-1. It forms a 4-O-glucoside in vitro. The specific activity is 17.71 nkat/mg protein [PMID 11641410].  The KM for 2,4-dihydroxybenzoate is 0.63 mM and the kcat/KM is 0.91 mM^-1 s^-1. It forms a 4-O-glucoside in vitro. The specific activity is 2.19 nkat/mg protein [PMID 11641410].  The KM for protocatechuate is 0.40 mM and the kcat/KM is 1.23 mM^-1 s^-1 [PMID 11641410]. It forms a 4-O-glucoside in vitro.

Genes (4): UGT89B1, AT5G03490, AT1G51210, UGT71B1

Identifier: PWY-6623
Synonyms: 2,5-dihydroxybenzoate 5-O-β-D-glucoside biosynthesis; 2,5-dihydroxybenzoic acid 5-O-β-D-glucoside biosynthesis; salicylic acid glucosides biosynthesis II
Pathway class: Salicylate Biosynthesis
Evidence: experimental
References: PMID 18248508

Summary:
General Background

Salicylic acid (salicylate; SA) is an aromatic compound commonly found throughout the plant kingdom that is also found in some bacteria.

In plants SA affects numerous biological and physiological processes, including plant defense (via the systematic acquired resistance system [PMID 15283665, 12873532]), allelopathy, flowering, and stomatal movement. Given its important signaling role, plants often chemically modify SA by attaching glycosyl, methyl, or other groups to SA to alters its activity, volatility, or other properties. The formation of 2,5-dihydroxybenzoate 5-O-β-D-glucoside is believed to be a detoxification response by plants to prevent the over-accumulation of toxic levels of SA. Several physiological problems can result from excess SA. For instance, in Fagopyrum esculentum high levels of SA diminish the level of H+-efflux and thus completely eliminate potassium uptake in the roots. 

About This Pathway

2,5-dihydroxybenzoate 5-O-β-D-glucoside has been identified as an SA-metabolite in several species to date, including Fagopyrum esculentum, Cassia absus, Picnomon acarna, and boron-deprived Helianthus annuus. Early work on the formation of 2,5-dihydroxybenzoate 5-O-β-D-glucoside in Fagopyrum esculentum identified the proper ordering of the intermediates in the pathway and suggested that the reactions were likely catalyzed by an NADH-dependent monooxygenase and a gentisic acid β-D-glucosyltransferase. These enzymes may act cooperatively based on the observation that gentisate was never found alone but was always accompanied by 2,5-dihydroxybenzoate 5-O-β-D-glucoside. Enzymatic assays performed using protein extracts from Fagopyrum esculentum indicated that the glucosyltransferase activity was SA-inducible, and that its specific activity reached a level of 48.8 pKat in extracts generated following 14 hrs of incubation. Unfortunately, neither enzyme from this species was cloned. However, an Arabidopsis glucosyltransferase capable of acting on gentisate was identified through an in vitro assay. It acts on several other compounds in vitro, so it is unclear whether this does promote the formation of 2,5-dihydroxybenzoate 5-O-β-D-glucoside in planta, however, this compound has been found in Arabidopsis plants with a mutation in UGT74F2. 2,5-dihydroxybenzoate 5-O-β-D-glucoside may not be a standard SA-metabolite in Arabidopsis, but, it appears that when the two other SA-glucosylation pathways (I and III) are blocked, Arabidopsis enzymes can detoxify SA through this alternative route [PMID 18248508].

Interestingly, although radiotracer studies indicate that this pathway does occur in plants [PMID 18248508], no plant enzyme catalyzing the conversion of salicylate to gentisate has been identified yet, despite the fact that bacterial enymzes that carry out his reaction have been characterized [PMID 9573207].
